1-hydroxy-3-(indol-3-ylmethyl)-6H,7H,8H-5lambda(5)-pyrrolo[1,2-a]pyrazine (cpd38741) in ModelSEED biochemistry

formula C16H16N3O, charge 1; SMILES O=C1N=C(CC2=C[NH2+]c3ccccc23)C=[N]2=C1CCC2; InChIKey FWQUFPSRHRHXPN-UHFFFAOYSA-O

Synonyms: 1-hydroxy-3-(1H-indol-3-ylmethyl)-6H,7H,8H-5lambda(5)-pyrrolo[1,2-a]pyrazin-5-ylium; 1-hydroxy-3-(1H-indol-3-ylmethyl)-7,8-dihydro-6H-pyrrolo[1,2-a]pyrazin-5-ium

ChEBI 145928

Formed in:
- Sulfur-Acceptors + (S)-3-(indol-3-ylmethyl)-6,7,8,8a-tetrahydropyrrolo[1,2-a]pyrazin-1-one <=> H+ + Donor-H2 + 1-hydroxy-3-(indol-3-ylmethyl)-6H,7H,8H-5lambda(5)-pyrrolo[1,2-a]pyrazine (rxn55318)
Consumed in:
- DMAPP + 1-hydroxy-3-(indol-3-ylmethyl)-6H,7H,8H-5lambda(5)-pyrrolo[1,2-a]pyrazine <=> PPi + 1-hydroxy-3-{[2-(1,1-dimethylallyl)-indol-3-yl]methyl}-6H,7H,8H-5lambda(5)-pyrrolo[1,2-a]pyrazine (rxn55317)